L-proline biosynthesis in Idiomarina loihiensis (strain ATCC BAA-735 / DSM 15497 / L2-TR)

Class: Amino-acid biosynthesis

Sub-pathway: L-glutamate 5-semialdehyde from L-glutamate
Step 1 of 2: Glutamate 5-kinase, gene proB (IL1985), UniProt Q5QY57, EC 2.7.2.11
  L-glutamate + ATP = L-glutamyl 5-phosphate + ADP [RHEA:14877]
  Location: Cytoplasm
  Evidence for the pathway: by sequence model
Step 2 of 2: Gamma-glutamyl phosphate reductase, gene proA (IL1986), UniProt Q5QY68, EC 1.2.1.41
  L-glutamate 5-semialdehyde + phosphate + NADP(+) = L-glutamyl 5-phosphate + NADPH + H(+) [RHEA:19541]
  Location: Cytoplasm
  Evidence for the pathway: by sequence model
